# L-2-aminoadipate reductase (LYS2, UniProt P07702)

Organism: Saccharomyces cerevisiae S288C
EC: 1.2.1.95

## Function
Catalyzes the activation of alpha-aminoadipate by ATP-dependent adenylation and the reduction of activated alpha-aminoadipate by NADPH. The activated alpha-aminoadipate is bound to the phosphopantheinyl group of the enzyme itself before it is reduced to (S)-2-amino-6-oxohexanoate.

## Reactions catalysed
Aminoadipic acid + Adenosine triphosphate + holo-[LYS2 peptidyl-carrier-protein] => Pyrophosphate + Adenosine monophosphate + L-2-aminoadipyl-[LYS2 peptidyl-carrier-protein]
Hydrogen Ion + NADPH + L-2-aminoadipyl-[LYS2 peptidyl-carrier-protein] => NADP + holo-[LYS2 peptidyl-carrier-protein] + Allysine